Cst9 localizes to centromeres at early zygotene
Organism: Saccharomyces cerevisiae S288C
Type: Gene Ontology causal activity model
Gene products: CST9

Activities:
1. chromatin binding, enabled by CST9 [direct assay: PMID 23593021]
   occurs in: chromosome, centromeric region [PMID 19056898]
   part of: homologous chromosome pairing at meiosis [PMID 10943844]